Relations of Homo sapiens USP30-AS1 in Comparative Toxicogenomics Database, through Pathway Commons
Pathway Commons computed the links between genes from records about chemicals. Many just mean that two genes share a chemical or a treatment in the cited papers.

USP30-AS1 has its expression controlled by INS [PMID 28628672].
USP30-AS1 is affected by 3-isobutyl-1-methyl-7H-xanthine [PMID 28628672]; O-methyleugenol [PMID 32234424]; aflatoxin B1 [PMID 32234424]; all-trans-retinoic acid [PMID 23830798]; benzo[a]pyrene [PMID 32234424]; bisphenol A [PMID 28628672]; bisphenol F [PMID 28628672]; cyclosporin A [PMID 27989131]; dexamethasone [PMID 28628672]; indometacin [PMID 28628672]; silicon dioxide [PMID 25895662]; sodium arsenite [PMID 29301061].